One subsystem of iRM23NL: Genome-scale metabolic model of Rothia mucilaginosa DSM20746 (BioModels MODEL2310240001), a genome-scale metabolic model of Rothia mucilaginosa ATCC 25296: 3 reactions.

1. FMN reductase, EC 1.5.1.-, 1.5.1.36, 1.5.1.39, 1.5.1.41, 1.5.1.42
   FMN C17H19N4O9P + H+ + NADH -> Reduced FMN + NAD+  (cytosol)

2. Riboflavin kinase, EC 2.7.1.26
   ATP + Riboflavin C17H20N4O6 -> ADP + FMN C17H19N4O9P + H+  (cytosol)

3. Acid phosphatase (FMN), EC 3.1.3.102, 3.1.3.2
   FMN C17H19N4O9P + H2O -> Phosphate + Riboflavin C17H20N4O6  (cytosol)

Subsystem: Riboflavin metabolism